Type II inositol 3,4-bisphosphate 4-phosphatase (Inositol polyphosphate-4-phosphatase, UniProt Q8MUM1)

Organism: not recorded

Reactions catalysed
Inositol 1,3,4-trisphosphate + Water => 1D-Myo-inositol 1,3-bisphosphate + Phosphate
PIP2(16:0/18:1(9Z)) + Water => PIP(18:1(9Z)/16:0) + Phosphate